AMP biosynthesis via de novo pathway in Spiroplasma citri

Class: Purine metabolism

Sub-pathway: AMP from IMP
Step 1 of 2: Adenylosuccinate synthetase, gene purA, UniProt P52150, EC 6.3.4.4
  IMP + L-aspartate + GTP = N(6)-(1,2-dicarboxyethyl)-AMP + GDP + phosphate + 2 H(+) [RHEA:15753]
  Cofactors: Mg(2+)
  Location: Cytoplasm
  Evidence for the pathway: by sequence model
Step 2 of 2: Adenylosuccinate lyase, gene purB, UniProt P52201, EC 4.3.2.2
  N(6)-(1,2-dicarboxyethyl)-AMP => fumarate + AMP [RHEA:16853]
  (2S)-2-[5-amino-1-(5-phospho-beta-D-ribosyl)imidazole-4-carboxamido]succinate => 5-amino-1-(5-phospho-beta-D-ribosyl)imidazole-4-carboxamide + fumarate [RHEA:23920]
